MNXR105767: Y+LAT2 Utilized transport

Reaction: L-asparagine [side 1] + Na(+) [side 1] + L-homoserine [side 2] = L-asparagine [side 2] + Na(+) [side 2] + L-homoserine [side 1]
Mass and charge balanced. Transport between compartments.
Compounds:
- L-asparagine (MNXM1107821; chebi:58048), C4H8N2O3, charge 0, SMILES NC(=O)C[C@H]([NH3+])C(=O)[O-]
- Na(+) (MNXM27; chebi:29101), Na, charge 1, SMILES [Na+]
- L-homoserine (MNXM353; chebi:57476), C4H9NO3, charge 0, SMILES [NH3+][C@@H](CCO)C(=O)[O-]

The same reaction in each source database:
- BiGG r1850 (Y+LAT2 Utilized transport): L-Asparagine [cytosol] + Sodium [cytosol] + L-Homoserine [extracellular] = L-Homoserine [cytosol] + L-Asparagine [extracellular] + Sodium [extracellular]
- VMH r1850: Sodium [extracellular] + L-asparagine [extracellular] + L-homoserine [cytosol] => Sodium [cytosol] + L-asparagine [cytosol] + L-homoserine [extracellular]
